Acetaminophen (part 6 of 6)
Rattus norvegicus, Comparative Toxicogenomics Database, MeSH D000082

- Quercetin inhibits the reaction [Acetaminophen results in decreased lactate dehydrogenase activity], in Liver (PMID 20804811)
- Quercetin inhibits the reaction [Acetaminophen results in increased lactate dehydrogenase activity], in Plasma (PMID 20804811)
- Acetaminophen results in decreased L-aspartate:2-oxoglutarate aminotransferase activity, in Liver (PMID 20804811)
- Acetaminophen results in increased L-aspartate:2-oxoglutarate aminotransferase activity, in Serum (PMID 28682524, 29441826, 31625388)
- Acetaminophen results in increased L-aspartate:2-oxoglutarate aminotransferase activity, in Plasma (PMID 20804811)
- Acetylcysteine inhibits the reaction [Acetaminophen results in decreased L-aspartate:2-oxoglutarate aminotransferase activity], in Liver (PMID 20804811)
- Acetylcysteine inhibits the reaction [Acetaminophen results in increased L-aspartate:2-oxoglutarate aminotransferase activity], in Plasma (PMID 20804811)
- Amlodipine inhibits the reaction [Acetaminophen results in increased L-aspartate:2-oxoglutarate aminotransferase activity], in Serum (PMID 29441826)
- chrysin inhibits the reaction [Acetaminophen results in increased L-aspartate:2-oxoglutarate aminotransferase activity], in Serum (PMID 28682524, 31625388)
- Curcumin inhibits the reaction [Acetaminophen results in decreased L-aspartate:2-oxoglutarate aminotransferase activity], in Liver (PMID 20804811)
- Curcumin inhibits the reaction [Acetaminophen results in increased L-aspartate:2-oxoglutarate aminotransferase activity], in Plasma (PMID 20804811)
- Fatty Acids, Omega-3 affects the reaction [Acetaminophen results in increased L-aspartate:2-oxoglutarate aminotransferase activity], in Serum (PMID 32909844)
- Quercetin inhibits the reaction [Acetaminophen results in decreased L-aspartate:2-oxoglutarate aminotransferase activity], in Liver (PMID 20804811)
- Quercetin inhibits the reaction [Acetaminophen results in increased L-aspartate:2-oxoglutarate aminotransferase activity], in Plasma (PMID 20804811)
- Silymarin affects the reaction [Acetaminophen results in increased L-aspartate:2-oxoglutarate aminotransferase activity], in Serum (PMID 32909844)
- Silymarin inhibits the reaction [Acetaminophen results in increased L-aspartate:2-oxoglutarate aminotransferase activity], in Serum (PMID 31625388)
- Acetaminophen results in increased leukocyte migration involved in inflammatory response, in Liver (PMID 23558424, 32909844, 33882750)
- Acetylcysteine inhibits the reaction [Acetaminophen results in increased leukocyte migration involved in inflammatory response], in Liver (PMID 33882750)
- CSF3 protein inhibits the reaction [Acetaminophen results in increased leukocyte migration involved in inflammatory response], in Liver (PMID 33882750)
- Fatty Acids, Omega-3 affects the reaction [Acetaminophen results in increased leukocyte migration involved in inflammatory response], in Liver (PMID 32909844)
- Silymarin affects the reaction [Acetaminophen results in increased leukocyte migration involved in inflammatory response], in Liver (PMID 32909844)
- Acetaminophen affects lipid catabolic process, in Liver (PMID 29441826, 31777137, 33350580)
- Acetaminophen affects lipid catabolic process, in Kidney (PMID 31777137)
- Acetaminophen affects lipid catabolic process, in Serum (PMID 33350580)
- [Acetaminophen affects lipid catabolic process] which results in increased abundance of Malondialdehyde, in Liver (PMID 29441826, 31777137, 33350580)
- [Acetaminophen affects lipid catabolic process] which results in increased abundance of Malondialdehyde, in Kidney (PMID 31777137)
- [Acetaminophen affects lipid catabolic process] which results in increased abundance of Malondialdehyde, in Serum (PMID 33350580)
- Acetaminophen results in increased lipid catabolic process, in Liver (PMID 20804811, 28682524)
- Acetaminophen results in increased lipid catabolic process, in Kidney (PMID 20804811, 26767949)
- Acetaminophen results in increased lipid catabolic process, in Plasma (PMID 20804811)
- Acetaminophen results in increased lipid catabolic process, in Lung (PMID 20804811)
- Acetaminophen results in increased lipid catabolic process, in Brain (PMID 20804811)
- Acetaminophen results in increased lipid catabolic process, in Heart (PMID 20804811)
- Acetaminophen results in increased lipid catabolic process, in Testis (PMID 20804811)
- Acetylcysteine inhibits the reaction [Acetaminophen results in increased lipid catabolic process], in Liver (PMID 20804811)
- Acetylcysteine inhibits the reaction [Acetaminophen results in increased lipid catabolic process], in Plasma (PMID 20804811)
- Acetylcysteine inhibits the reaction [Acetaminophen results in increased lipid catabolic process], in Kidney (PMID 20804811)
- Acetylcysteine inhibits the reaction [Acetaminophen results in increased lipid catabolic process], in Lung (PMID 20804811)
- Acetylcysteine inhibits the reaction [Acetaminophen results in increased lipid catabolic process], in Brain (PMID 20804811)
- Acetylcysteine inhibits the reaction [Acetaminophen results in increased lipid catabolic process], in Heart (PMID 20804811)
- Acetylcysteine inhibits the reaction [Acetaminophen results in increased lipid catabolic process], in Testis (PMID 20804811)
- Amlodipine inhibits the reaction [[Acetaminophen affects lipid catabolic process] which results in increased abundance of Malondialdehyde], in Liver (PMID 29441826)
- chrysin inhibits the reaction [Acetaminophen results in increased lipid catabolic process], in Liver (PMID 28682524)
- Curcumin inhibits the reaction [[Acetaminophen affects lipid catabolic process] which results in increased abundance of Malondialdehyde], in Serum (PMID 33350580)
- Curcumin inhibits the reaction [Acetaminophen results in increased lipid catabolic process], in Plasma (PMID 20804811)
- Curcumin inhibits the reaction [Acetaminophen results in increased lipid catabolic process], in Liver (PMID 20804811)
- Curcumin inhibits the reaction [Acetaminophen results in increased lipid catabolic process], in Kidney (PMID 20804811)
- Curcumin inhibits the reaction [Acetaminophen results in increased lipid catabolic process], in Lung (PMID 20804811)
- Curcumin inhibits the reaction [Acetaminophen results in increased lipid catabolic process], in Brain (PMID 20804811)
- Curcumin inhibits the reaction [Acetaminophen results in increased lipid catabolic process], in Heart (PMID 20804811)
- Curcumin inhibits the reaction [Acetaminophen results in increased lipid catabolic process], in Testis (PMID 20804811)
- nobiletin inhibits the reaction [[Acetaminophen affects lipid catabolic process] which results in increased abundance of Malondialdehyde], in Liver (PMID 31777137)
- nobiletin inhibits the reaction [[Acetaminophen affects lipid catabolic process] which results in increased abundance of Malondialdehyde], in Kidney (PMID 31777137)
- Quercetin inhibits the reaction [Acetaminophen results in increased lipid catabolic process], in Plasma (PMID 20804811)
- Quercetin inhibits the reaction [Acetaminophen results in increased lipid catabolic process], in Liver (PMID 20804811)
- Quercetin inhibits the reaction [Acetaminophen results in increased lipid catabolic process], in Kidney (PMID 20804811)
- Quercetin inhibits the reaction [Acetaminophen results in increased lipid catabolic process], in Lung (PMID 20804811)
- Quercetin inhibits the reaction [Acetaminophen results in increased lipid catabolic process], in Brain (PMID 20804811)
- Quercetin inhibits the reaction [Acetaminophen results in increased lipid catabolic process], in Heart (PMID 20804811)
- Quercetin inhibits the reaction [Acetaminophen results in increased lipid catabolic process], in Testis (PMID 20804811)
- Acetaminophen affects lipid metabolic process, in Plasma (PMID 32479839)
- [Acetaminophen affects lipid metabolic process] which results in decreased abundance of Chenodeoxycholic Acid, in Plasma (PMID 32479839)
- [Acetaminophen affects lipid metabolic process] which results in decreased abundance of hyodeoxycholic acid, in Plasma (PMID 32479839)
- [Acetaminophen affects lipid metabolic process] which results in decreased abundance of muricholic acid, in Plasma (PMID 32479839)
- [Acetaminophen affects lipid metabolic process] which results in increased abundance of Choline, in Plasma (PMID 32479839)
- [Acetaminophen affects lipid metabolic process] which results in increased abundance of N-stearoylsphingomyelin, in Plasma (PMID 32479839)
- [Acetaminophen affects lipid metabolic process] which results in increased abundance of Oleic Acid, in Plasma (PMID 32479839)
- [Acetaminophen affects lipid metabolic process] which results in increased abundance of Sphingosine, in Plasma (PMID 32479839)
- [Acetaminophen affects lipid metabolic process] which results in increased abundance of sphingosine 1-phosphate, in Plasma (PMID 32479839)
- [Acetaminophen affects lipid metabolic process] which results in increased abundance of Stearates, in Plasma (PMID 32479839)
- Acetaminophen results in increased lipid oxidation, in Liver (PMID 33882750)
- [Acetaminophen results in increased lipid oxidation] which results in increased abundance of Malondialdehyde, in Liver (PMID 33882750)
- Acetylcysteine inhibits the reaction [[Acetaminophen results in increased lipid oxidation] which results in increased abundance of Malondialdehyde], in Liver (PMID 33882750)
- CSF3 protein inhibits the reaction [[Acetaminophen results in increased lipid oxidation] which results in increased abundance of Malondialdehyde], in Liver (PMID 33882750)
- [Plasticizers co-treated with Fungicides, Industrial co-treated with Linuron co-treated with enzacamene co-treated with octylmethoxycinnamate co-treated with Dichlorodiphenyl Dichloroethylene co-treated with butylparaben co-treated with Acetaminophen] affects lysine-acetylated histone binding, in Chromatin (PMID 34383603)
- [[Plasticizers co-treated with Fungicides, Industrial co-treated with Linuron co-treated with enzacamene co-treated with octylmethoxycinnamate co-treated with Dichlorodiphenyl Dichloroethylene co-treated with butylparaben co-treated with Acetaminophen] affects lysine-acetylated histone binding] which results in decreased expression of ESR1 mRNA, in Chromatin (PMID 34383603)
- [[Plasticizers co-treated with Fungicides, Industrial co-treated with Linuron co-treated with enzacamene co-treated with octylmethoxycinnamate co-treated with Dichlorodiphenyl Dichloroethylene co-treated with butylparaben co-treated with Acetaminophen] affects lysine-acetylated histone binding] which results in decreased expression of NR3C1 mRNA, in Chromatin (PMID 34383603)
- Acetaminophen results in increased malate dehydrogenase activity, in Serum (PMID 33350580)
- Acetaminophen results in increased malate dehydrogenase activity, in Liver (PMID 33350580)
- Curcumin inhibits the reaction [Acetaminophen results in increased malate dehydrogenase activity], in Serum (PMID 33350580)
- Curcumin inhibits the reaction [Acetaminophen results in increased malate dehydrogenase activity], in Liver (PMID 33350580)
- [Plasticizers co-treated with Fungicides, Industrial co-treated with Linuron co-treated with enzacamene co-treated with octylmethoxycinnamate co-treated with Dichlorodiphenyl Dichloroethylene co-treated with butylparaben co-treated with Acetaminophen] affects maternal behavior (PMID 34383603)
- Acetaminophen analog results in decreased membrane lipid catabolic process, in Hepatocytes (PMID 3421998)
- Acetaminophen promotes the reaction [Arsenic results in increased membrane lipid catabolic process], in Kidney (PMID 21219961)
- Acetaminophen results in increased membrane lipid catabolic process, in Liver (PMID 16156951)
- Acetaminophen results in increased membrane lipid catabolic process, in Hepatocytes (PMID 3421998)
- Carvedilol inhibits the reaction [Acetaminophen results in increased membrane lipid catabolic process], in Liver (PMID 16156951)
- [Plasticizers co-treated with Fungicides, Industrial co-treated with Linuron co-treated with enzacamene co-treated with octylmethoxycinnamate co-treated with Dichlorodiphenyl Dichloroethylene co-treated with butylparaben co-treated with Acetaminophen] affects methylated histone binding, in Chromatin (PMID 34383603)
- [[Plasticizers co-treated with Fungicides, Industrial co-treated with Linuron co-treated with enzacamene co-treated with octylmethoxycinnamate co-treated with Dichlorodiphenyl Dichloroethylene co-treated with butylparaben co-treated with Acetaminophen] affects methylated histone binding] which affects the expression of POMC mRNA, in Chromatin (PMID 34383603)
- [[Plasticizers co-treated with Fungicides, Industrial co-treated with Linuron co-treated with enzacamene co-treated with octylmethoxycinnamate co-treated with Dichlorodiphenyl Dichloroethylene co-treated with butylparaben co-treated with Acetaminophen] affects methylated histone binding] which results in decreased expression of NR3C1 mRNA, in Chromatin (PMID 34383603)
- [[Plasticizers co-treated with Fungicides, Industrial co-treated with Linuron co-treated with enzacamene co-treated with octylmethoxycinnamate co-treated with Dichlorodiphenyl Dichloroethylene co-treated with butylparaben co-treated with Acetaminophen] affects methylated histone binding] which results in decreased expression of OXT mRNA, in Chromatin (PMID 34383603)
- [[Plasticizers co-treated with Fungicides, Industrial co-treated with Linuron co-treated with enzacamene co-treated with octylmethoxycinnamate co-treated with Dichlorodiphenyl Dichloroethylene co-treated with butylparaben co-treated with Acetaminophen] affects methylated histone binding] which results in decreased expression of TH mRNA, in Chromatin (PMID 34383603)
- Acetaminophen results in decreased mitochondrial electron transport, succinate to ubiquinone, in Kidney Tubules, Proximal, Cell Line (PMID 26767949)
- morin inhibits the reaction [Acetaminophen results in decreased mitochondrial electron transport, succinate to ubiquinone], in Kidney Tubules, Proximal, Cell Line (PMID 26767949)
- Acetaminophen results in increased necrotic cell death, in Liver (PMID 23558424, 33882750)
- Acetylcysteine inhibits the reaction [Acetaminophen results in increased necrotic cell death], in Liver (PMID 33882750)
- CSF3 protein inhibits the reaction [Acetaminophen results in increased necrotic cell death], in Liver (PMID 33882750)
- Acetaminophen results in increased negative regulation of ATP biosynthetic process, in Liver, Hepatocytes (PMID 27792760)
- AICA ribonucleotide inhibits the reaction [Acetaminophen results in increased negative regulation of ATP biosynthetic process], in Liver, Hepatocytes (PMID 27792760)
- Acetaminophen affects negative regulation of cell population proliferation, in Liver (PMID 23411599)
- Acetaminophen affects negative regulation of interleukin-1 beta production, in Brain (PMID 24448467)
- sodium arsenite inhibits the reaction [Acetaminophen affects negative regulation of interleukin-1 beta production], in Brain (PMID 24448467)
- Acetaminophen results in increased negative regulation of mitochondrial fusion, in Liver, Hepatocytes, Mitochondria, Liver (PMID 27792760)
- AICA ribonucleotide inhibits the reaction [Acetaminophen results in increased negative regulation of mitochondrial fusion], in Liver, Hepatocytes, Mitochondria, Liver (PMID 27792760)
- Acetaminophen results in increased negative regulation of mitochondrial membrane potential, in Liver, Hepatocytes, Mitochondria, Liver (PMID 27792760)
- AICA ribonucleotide inhibits the reaction [Acetaminophen results in increased negative regulation of mitochondrial membrane potential], in Liver, Hepatocytes, Mitochondria, Liver (PMID 27792760)
- Acetaminophen affects negative regulation of prostaglandin biosynthetic process, in Brain (PMID 24448467)
- sodium arsenite inhibits the reaction [Acetaminophen affects negative regulation of prostaglandin biosynthetic process], in Brain (PMID 24448467)
- Acetaminophen affects negative regulation of tumor necrosis factor production, in Brain (PMID 24448467)
- sodium arsenite inhibits the reaction [Acetaminophen affects negative regulation of tumor necrosis factor production], in Brain (PMID 24448467)
- Acetaminophen results in increased neutrophil extravasation, in Liver (PMID 11019995)
- tin protoporphyrin IX inhibits the reaction [Acetaminophen results in increased neutrophil extravasation], in Liver (PMID 11019995)
- Acetaminophen results in increased nitric oxide biosynthetic process, in Liver (PMID 24910983)
- N-(2-(4-bromocinnamylamino)ethyl)-5-isoquinolinesulfonamide promotes the reaction [Acetaminophen results in increased nitric oxide biosynthetic process], in Liver (PMID 24910983)
- Acetaminophen affects nitric oxide metabolic process, in Liver (PMID 32909844, 33350580)
- [Acetaminophen affects nitric oxide metabolic process] which results in increased abundance of Nitric Oxide, in Liver (PMID 32909844, 33350580)
- Acetaminophen results in increased nitric oxide metabolic process, in Liver (PMID 33882750)
- [Acetaminophen results in increased nitric oxide metabolic process] which results in increased abundance of Nitric Oxide, in Liver (PMID 33882750)
- CSF3 protein inhibits the reaction [[Acetaminophen results in increased nitric oxide metabolic process] which results in increased abundance of Nitric Oxide], in Liver (PMID 33882750)
- Curcumin inhibits the reaction [[Acetaminophen affects nitric oxide metabolic process] which results in increased abundance of Nitric Oxide], in Liver (PMID 33350580)
- Fatty Acids, Omega-3 affects the reaction [[Acetaminophen affects nitric oxide metabolic process] which results in increased abundance of Nitric Oxide], in Liver (PMID 32909844)
- Silymarin affects the reaction [[Acetaminophen affects nitric oxide metabolic process] which results in increased abundance of Nitric Oxide], in Liver (PMID 32909844)
- [[Plasticizers co-treated with Fungicides, Industrial co-treated with Linuron co-treated with enzacamene co-treated with octylmethoxycinnamate co-treated with Dichlorodiphenyl Dichloroethylene co-treated with butylparaben co-treated with Acetaminophen] affects ovarian follicle development] which results in increased ovarian follicle atresia, in Ovarian Follicle (PMID 34383603)
- [Plasticizers co-treated with Fungicides, Industrial co-treated with Linuron co-treated with enzacamene co-treated with octylmethoxycinnamate co-treated with Dichlorodiphenyl Dichloroethylene co-treated with butylparaben co-treated with Acetaminophen] affects ovarian follicle development, in Ovarian Follicle (PMID 34383603)
- Acetaminophen results in increased positive regulation of cell death, in Hepatocytes, Cells, Cultured (PMID 27836570)
- Acetaminophen results in increased positive regulation of cell death, in Liver, Hepatocytes (PMID 27792760)
- AICA ribonucleotide inhibits the reaction [Acetaminophen results in increased positive regulation of cell death], in Liver, Hepatocytes (PMID 27792760)
- Acetaminophen inhibits the reaction [Lipopolysaccharides affects positive regulation of fever generation] (PMID 24448467)
- sodium arsenite inhibits the reaction [Acetaminophen inhibits the reaction [Lipopolysaccharides affects positive regulation of fever generation]] (PMID 24448467)
- [AICA ribonucleotide co-treated with Acetaminophen] results in increased positive regulation of mitophagy, in Liver, Hepatocytes, Mitochondria, Liver (PMID 27792760)
- Acetaminophen affects positive regulation of necrotic cell death, in Liver (PMID 22363424)
- Acetaminophen inhibits the reaction [Chloroquine results in increased positive regulation of urine volume], in Kidney (PMID 12721325)
- Acetaminophen results in increased protein oxidation, in Kidney (PMID 26767949)
- Acetaminophen results in increased reactive oxygen species biosynthetic process, in Kidney Tubules, Proximal, Cell Line (PMID 26767949)
- morin inhibits the reaction [Acetaminophen results in increased reactive oxygen species biosynthetic process], in Kidney Tubules, Proximal, Cell Line (PMID 26767949)
- Acetaminophen results in increased reactive oxygen species metabolic process, in Hepatocytes (PMID 22885820)
- S-methylisothiopseudouronium inhibits the reaction [Acetaminophen results in increased reactive oxygen species metabolic process], in Hepatocytes (PMID 22885820)
- Acetaminophen affects regulation of blood pressure, in Cardiovascular System (PMID 14740077)
- Acetaminophen affects regulation of cell morphogenesis, in Liver, Hepatocytes (PMID 27792760)
- AICA ribonucleotide inhibits the reaction [Acetaminophen affects regulation of cell morphogenesis], in Liver, Hepatocytes (PMID 27792760)
- Acetaminophen affects regulation of establishment of cell polarity regulating cell shape, in Liver, Hepatocytes (PMID 27792760)
- AICA ribonucleotide inhibits the reaction [Acetaminophen affects regulation of establishment of cell polarity regulating cell shape], in Liver, Hepatocytes (PMID 27792760)
- Acetaminophen affects regulation of mitochondrial membrane potential, in Hepatocytes (PMID 22885820)
- Acetaminophen affects regulation of mitochondrial membrane potential, in Kidney Tubules, Proximal, Cell Line (PMID 26767949)
- Acetaminophen results in increased regulation of mitochondrial membrane potential, in Prosencephalon (PMID 20079345)
- morin inhibits the reaction [Acetaminophen affects regulation of mitochondrial membrane potential], in Kidney Tubules, Proximal, Cell Line (PMID 26767949)
- S-methylisothiopseudouronium inhibits the reaction [Acetaminophen affects regulation of mitochondrial membrane potential], in Hepatocytes (PMID 22885820)
- Acetaminophen results in increased release of cytochrome c from mitochondria, in Kidney (PMID 26767949)
- morin inhibits the reaction [Acetaminophen results in increased release of cytochrome c from mitochondria], in Kidney (PMID 26767949)
- Acetaminophen inhibits the reaction [Chloroquine results in increased renal sodium excretion], in Kidney (PMID 12721325)
- Acetaminophen results in decreased renal sodium excretion, in Kidney (PMID 12721325)
- Acetaminophen results in decreased response to lipopolysaccharide (PMID 24448467)
- sodium arsenite inhibits the reaction [Acetaminophen results in decreased response to lipopolysaccharide] (PMID 24448467)
- Acetaminophen promotes the reaction [Arsenic results in increased response to oxidative stress], in Kidney (PMID 21219961)
- Acetaminophen results in increased response to oxidative stress, in Liver (PMID 16156951)
- Acetaminophen results in decreased succinate dehydrogenase (ubiquinone) activity, in Kidney Tubules, Proximal, Cell Line (PMID 26767949)
- Acetaminophen results in increased superoxide anion generation, in Kidney Tubules, Proximal, Cell Line (PMID 26767949)
- morin inhibits the reaction [Acetaminophen results in increased superoxide anion generation], in Kidney Tubules, Proximal, Cell Line (PMID 26767949)
- Acetaminophen results in decreased superoxide dismutase activity, in Liver (PMID 20804811, 22885820, 28682524)
- Acetaminophen results in decreased superoxide dismutase activity, in Kidney (PMID 20804811, 26767949)
- Acetaminophen results in decreased superoxide dismutase activity, in Plasma (PMID 20804811)
- Acetaminophen results in decreased superoxide dismutase activity, in Lung (PMID 20804811)
- Acetaminophen results in decreased superoxide dismutase activity, in Brain (PMID 20804811)
- Acetaminophen results in decreased superoxide dismutase activity, in Heart (PMID 20804811)
- Acetaminophen results in decreased superoxide dismutase activity, in Testis (PMID 20804811)
- Acetylcysteine inhibits the reaction [Acetaminophen results in decreased superoxide dismutase activity], in Plasma (PMID 20804811)
- Acetylcysteine inhibits the reaction [Acetaminophen results in decreased superoxide dismutase activity], in Liver (PMID 20804811)
- Acetylcysteine inhibits the reaction [Acetaminophen results in decreased superoxide dismutase activity], in Kidney (PMID 20804811)
- Acetylcysteine inhibits the reaction [Acetaminophen results in decreased superoxide dismutase activity], in Lung (PMID 20804811)
- Acetylcysteine inhibits the reaction [Acetaminophen results in decreased superoxide dismutase activity], in Brain (PMID 20804811)
- Acetylcysteine inhibits the reaction [Acetaminophen results in decreased superoxide dismutase activity], in Heart (PMID 20804811)
- Acetylcysteine inhibits the reaction [Acetaminophen results in decreased superoxide dismutase activity], in Testis (PMID 20804811)
- Amlodipine inhibits the reaction [Acetaminophen results in decreased superoxide dismutase activity], in Liver (PMID 29441826)
- chrysin inhibits the reaction [Acetaminophen results in decreased superoxide dismutase activity], in Liver (PMID 28682524)
- Curcumin inhibits the reaction [Acetaminophen results in decreased superoxide dismutase activity], in Plasma (PMID 20804811)
- Curcumin inhibits the reaction [Acetaminophen results in decreased superoxide dismutase activity], in Liver (PMID 20804811, 33350580)
- Curcumin inhibits the reaction [Acetaminophen results in decreased superoxide dismutase activity], in Kidney (PMID 20804811)
- Curcumin inhibits the reaction [Acetaminophen results in decreased superoxide dismutase activity], in Lung (PMID 20804811)
- Curcumin inhibits the reaction [Acetaminophen results in decreased superoxide dismutase activity], in Brain (PMID 20804811)
- Curcumin inhibits the reaction [Acetaminophen results in decreased superoxide dismutase activity], in Heart (PMID 20804811)
- Curcumin inhibits the reaction [Acetaminophen results in decreased superoxide dismutase activity], in Testis (PMID 20804811)
- morin inhibits the reaction [Acetaminophen results in decreased superoxide dismutase activity], in Kidney (PMID 26767949)
- Quercetin inhibits the reaction [Acetaminophen results in decreased superoxide dismutase activity], in Plasma (PMID 20804811)
- Quercetin inhibits the reaction [Acetaminophen results in decreased superoxide dismutase activity], in Liver (PMID 20804811)
- Quercetin inhibits the reaction [Acetaminophen results in decreased superoxide dismutase activity], in Kidney (PMID 20804811)
- Quercetin inhibits the reaction [Acetaminophen results in decreased superoxide dismutase activity], in Lung (PMID 20804811)
- Quercetin inhibits the reaction [Acetaminophen results in decreased superoxide dismutase activity], in Brain (PMID 20804811)
- Quercetin inhibits the reaction [Acetaminophen results in decreased superoxide dismutase activity], in Heart (PMID 20804811)
- Quercetin inhibits the reaction [Acetaminophen results in decreased superoxide dismutase activity], in Testis (PMID 20804811)
- S-methylisothiopseudouronium inhibits the reaction [Acetaminophen results in decreased superoxide dismutase activity], in Liver (PMID 22885820)
- Acetaminophen affects triglyceride metabolic process, in Serum (PMID 33350580)
- [Acetaminophen affects triglyceride metabolic process] which results in increased abundance of Triglycerides, in Serum (PMID 33350580)
- Acetaminophen results in increased urate biosynthetic process, in Serum (PMID 30794797)
- chrysin inhibits the reaction [Acetaminophen results in increased urate biosynthetic process], in Serum (PMID 30794797)
- Acetaminophen affects urate metabolic process, in Serum (PMID 30794797)
- chrysin inhibits the reaction [Acetaminophen affects urate metabolic process], in Serum (PMID 30794797)
- Acetaminophen affects urea metabolic process, in Serum (PMID 31777137)
- [Acetaminophen affects urea metabolic process] which results in increased abundance of Urea, in Serum (PMID 31777137)
- nobiletin inhibits the reaction [[Acetaminophen affects urea metabolic process] which results in increased abundance of Urea], in Serum (PMID 31777137)
- [[mHA11 affects xenobiotic metabolic process] which results in decreased metabolism of Phenacetin] which results in decreased abundance of Acetaminophen, in Microsomes, Liver (PMID 31145889)
